Smallbone2013 - Yeast metabolic model with linlog rate law (BioModels BIOMD0000000471): Pentose phosphate pathway
Organism: Saccharomyces cerevisiae S288C
1 reaction.
The model assigns no subsystems; reactions are grouped by the KEGG pathway of their KEGG reaction, so a group may be only a fragment of its pathway.

1. ribulose 5-phosphate 3-epimerase
   D-xylulose 5-phosphate <-> D-ribulose 5-phosphate  (cell)
   KEGG R01529